Reaction: 100 1D-myo-inositol 1-phosphate (MNXM1364687) + 100 N-hexacosanoylsphinganine (MNXM63798) = Inositol phosphorylceramide, ceramide-1 (26C), yeast-specific (MNXM8737) + 100 H2O (WATER)
Not balanced or not checked.
Compounds:
- 1D-myo-inositol 1-phosphate (MNXM1364687; chebi:58433), C6H11O9P, charge -2, SMILES O=P([O-])([O-])O[C@@H]1[C@H](O)[C@H](O)[C@@H](O)[C@H](O)[C@H]1O
- N-hexacosanoylsphinganine (MNXM63798; chebi:52962), C44H89NO3, charge 0, SMILES CCCCCCCCCCCCCCCCCCCCCCCCCC(=O)N[C@@H](CO)[C@H](O)CCCCCCCCCCCCCCC
- Inositol phosphorylceramide, ceramide-1 (26C), yeast-specific (MNXM8737; seedM:cpd15244)
- H2O (WATER; mnx:WATER), H2O, charge 0, SMILES [H]O[H]

The same reaction in each source database:
- ModelSEED: H2O + 0.01 Inositol phosphorylceramide, ceramide-1 (26C), yeast-specific = H+ + Inositol 1-phosphate + Ceramide-1 Sphinganine:n-C26:0)

Names: inositol phosphorylceramide, ceramide-1 (26C) phospholipase C; IPC126PLC_SC

Source identifiers: ModelSEED rxn13327
MetaNetX MNXR144839
